# chlorophyll chlorophyllidohydrolase
KEGG reaction R05618

## Equation
Chlorophyll a + H2O <=> Chlorophyllide + Phytol

## Compounds
* H2O (C00001, H2O)
* Phytol (C01389, C20H40O)
* Chlorophyllide (C02139, C35H34MgN4O5)
* Chlorophyll a (C05306, C55H72MgN4O5)

## Substrate-product pairs
* Chlorophyllide / Chlorophyll a (RC00020)
* Phytol / Chlorophyll a (RC00041)

## Pathways
* Porphyrin metabolism (map00860)
* Metabolic pathways (map01100)
* Biosynthesis of secondary metabolites (map01110)

## Enzymes
* chlorophyllase (EC 3.1.1.14)

## Orthologs
* chlorophyllase (K08099): Arabidopsis CLH1, CLH2

## Cross-references
* RHEA: 38014
